Pathway figure: AIM2-ASC pathway
Paper: Digital signaling network drives the assembly of the AIM2-ASC inflammasome. Mariusz Matyszewski, et al. Proc Natl Acad Sci U S A. 2018 Feb 27;115(9):E1963-E1972. PMC5834677, F9
Candidate Homo sapiens genes, from OCR of the figure and alias matching: HPF1, PYCARD, ZNF84, MFAP1, ZNF17, AIM2

Caption: A draft of an electronic circuit conceptualized by the design principles of the AIM2-ASC pathway. HPFs represent the preference for larger dsDNA in each signaling step (i.e., dsDNA length dependence in 1: dsDNA mediated assembly, 2: trans-activation of AIM2, and 3: ASC polymerization). AIM2, AIM2⋅ASC, and ASC filaments are described as amplifiers given their persistence. LPFs represent the enhanced assembly on shorter dsDNA in the presence preassembled 1: AIM2 and 2: ASC filaments. Pathways without any filter indicate dsDNA-free assembly. All of the feedback loops are connected to the same forward direction (polarity) to generate positive feedback.
